A compound

## Properties
Formula: C23H28N2O
Exact mass: 348.2202
Mol weight: 348.48

## Classification
Narcotics and psychotropics in Japan [br08308.html] > Narcotics by Cabinet Order Article 1 (163 substances)

The compound described above: Cyclopropylfentanyl
KEGG compound C22757
Also called: N-(1-Phenethylpiperidin-4-yl)-N-phenylcyclopropanecarboxamide

## Cross-references
CAS: 1169-68-2
PubChem: 497620112
